Succinylcholine chloride (USP)
KEGG drug D00766
Also called: Suxamethonium chloride (INN); Anectine (TN); Quelicin (TN)

Properties:
- Formula: C14H30N2O4. 2Cl
- Exact mass: 360.1583
- Mol weight: 361.30

Efficacy:
- Muscle relaxant

Targets:
- CHRN (muscle type)

Pathways of the targets:
- Neuroactive ligand-receptor interaction (hsa04080)

Class:
- Musculo-skeletal system agent
- DG02029  Muscle relaxant
- DG01696  Peripherally-acting muscle relaxant
- DG01742  Quaternary ammonium compound type muscle relaxant

Products:
- SUCCINYLCHOLINE (Dr.Reddy's Laboratories Inc.,), SUCCINYLCHOLINE (Medical Purchasing Solutions), SUCCINYLCHOLINE CHLORIDE (Amneal Pharmaceuticals LLC), SUCCINYLCHOLINE CHLORIDE (Amring Pharmaceuticals), SUCCINYLCHOLINE CHLORIDE (BE Pharmaceuticals), SUCCINYLCHOLINE CHLORIDE (Baxter Healthcare Corporation), SUCCINYLCHOLINE CHLORIDE (Camber Pharmaceuticals), SUCCINYLCHOLINE CHLORIDE (Devatis), SUCCINYLCHOLINE CHLORIDE (Eugia US LLC), SUCCINYLCHOLINE CHLORIDE (Fresenius Kabi USA LLC), SUCCINYLCHOLINE CHLORIDE (Fresenius Kabi USA LLC), SUCCINYLCHOLINE CHLORIDE (Fresenius Kabi USA), SUCCINYLCHOLINE CHLORIDE (Gland Pharma Limited), SUCCINYLCHOLINE CHLORIDE (HF Acquisition Co LLC), SUCCINYLCHOLINE CHLORIDE (Henry Schein), SUCCINYLCHOLINE CHLORIDE (Hikma Pharmaceuticals USA), SUCCINYLCHOLINE CHLORIDE (Indoco Remedies Limited), SUCCINYLCHOLINE CHLORIDE (Lifestar Pharma LLC), SUCCINYLCHOLINE CHLORIDE (Medical Purchasing Solutions), SUCCINYLCHOLINE CHLORIDE (Medical Purchasing Solutions), SUCCINYLCHOLINE CHLORIDE (Medical Purchasing Solutions), SUCCINYLCHOLINE CHLORIDE (Medical Purchasing Solutions), SUCCINYLCHOLINE CHLORIDE (Medical Purchasing Solutions), SUCCINYLCHOLINE CHLORIDE (Medical Purchasing Solutions), SUCCINYLCHOLINE CHLORIDE (Meitheal Pharmaceuticals), SUCCINYLCHOLINE CHLORIDE (Micro Labs Limited), SUCCINYLCHOLINE CHLORIDE (Piramal Critical Care), SUCCINYLCHOLINE CHLORIDE (ProPharma Distribution), SUCCINYLCHOLINE CHLORIDE (REMEDYREPACK), SUCCINYLCHOLINE CHLORIDE (STERISCIENCE SPECIALTIES PRIVATE LIMITED), SUCCINYLCHOLINE CHLORIDE (Somerset Therapeutics), SUCCINYLCHOLINE CHLORIDE (Somerset Therapeutics), SUCCINYLCHOLINE CHLORIDE (Zydus Lifesciences Limited), SUCCINYLCHOLINE CHLORIDE (Zydus Pharmaceuticals USA)

Classification:
- Anatomical Therapeutic Chemical (ATC) classification > M MUSCULO-SKELETAL SYSTEM > M03 MUSCLE RELAXANTS > M03A MUSCLE RELAXANTS, PERIPHERALLY ACTING AGENTS > M03AB Choline derivatives > M03AB01 Suxamethonium
- Drug groups > Musculo-skeletal system agent > DG02029  Muscle relaxant > DG01696  Peripherally-acting muscle relaxant > DG00768  Suxamethonium
- Drug groups > Musculo-skeletal system agent > DG01742  Quaternary ammonium compound type muscle relaxant > DG00768  Suxamethonium
- Target-based classification of drugs > Ion channels > Ligand-gated ion channels > Acetylcholine (nicotinic) > CHRN (muscle type)
- Pharmacogenomic biomarkers [br08341.html] > Polymorphisms and mutations affecting drug response

Comment:
- neuromuscular depolarizing agent
- Choline derivative
- ATC code: M03AB01
- Chemical structure group: DG00768
- Product (DG00768): D00766<US> D02275<JP>

Cross-references:
- CAS: 71-27-2
- PubChem: 7847831
- ChEBI: 61219
- LigandBox: D00766
- NIKKAJI: J252.877K
